TP53BP1 (tumor protein p53 binding protein 1)
Homo sapiens, TRRUST v2

Content: regulatory links found by sentence-based text mining and checked by hand

Activated targets (1):
- BRCA1 (BRCA1 DNA repair associated): PMID 15970701, 21914189
